Pathway figure: Cbl pathways
Paper: Molecular Pathways: Cbl Proteins in Tumorigenesis and Antitumor Immunity—Opportunities for Cancer Treatment. Mariya S. Liyasova, et al. Clin Cancer Res. ;21(8):1789-1794. PMC4401614, F1
Candidate Homo sapiens genes, from OCR of the figure and alias matching: CBL, WNK3, GAS6, APC, TAM, CD28

Caption: Cbl pathways. A. All Cbl proteins are recruited to activated RTKs where they mediate ubiquitination and downregulation of the RTKs. The ubiquitinated RTKs are degraded by the lysosome. Thus loss of the E3 function of Cbl results in sustained signaling by RTKs. B. Cbl proteins can serve as adaptor proteins which recruit signaling molecules such as PI3 Kinase to the activated RTK. The mutant proteins that have lost E3 function frequently retain the ability to activate PI3K by this mechanism and so function as oncogenes. C. Cbl-b is a negative regulator of the CD28 costimulatory pathway in T-Cells. CD28 is activated by B7 molecules on the surface of antigen presenting cells (APC). Cbl-b ubiquitinates the p85 subunit of PI3K, preventing its recruitment to the activated CD28. The loss of Cbl-b results in hyperactive immunity, including anti-tumor immunity. D. Cbl-b is a negative regulator of NK cell anti-tumor acitivity. Growth arrest specific-6 (Gas6) is an activating ligand for the TAM receptors. Cbl-b is activated downstream of the TAM RTKs and inhibits NK cell activation – presumably by ubiquitinating an unknown substrate (X) that is required for activation. Cbl-b also can ubiquitinate the TAM receptors. The loss of Cbl-b results in increased NK cell anti-tumor activity.
